GMDS (Homo sapiens): relations recorded in HumanCyc
Pathway Commons derived these pairs by rule from the database's reactions. Any PMIDs belong to those reactions, and may not test the pair.

GMDS catalyses a step that follows the step catalysed by GMPPA [PMID 5946626, 9525924, 9603974, 11082198, 23922970]; GMPPB [PMID 5946626, 9525924, 9603974, 11082198, 23922970].